# 3beta(or 20alpha)-hydroxysteroid dehydrogenase
EC 1.1.1.210
Class: Oxidoreductases > Acting on the CH-OH group of donors > With NAD+ or NADP+ as acceptor
Systematic name: 3beta(or 20alpha)-hydroxysteroid:NADP+ oxidoreductase
Also called: progesterone reductase; dehydrogenase, 3beta,20alpha-hydroxy steroid; 3beta,20alpha-hydroxysteroid oxidoreductase

Reaction:
  5alpha-androstan-3beta,17beta-diol + NADP+ = 17beta-hydroxy-5alpha-androstan-3-one + NADPH + H+

Reactions in KEGG:
  5alpha-Androstan-3beta,17beta-diol + NADP+ <=> Dihydrotestosterone + NADPH + H+ (R04344)

Substrates:
  5alpha-androstan-3beta,17beta-diol; NADP+

Products:
  17beta-hydroxy-5alpha-androstan-3-one; NADPH; H+

Comment:
  Also acts on 20alpha-hydroxysteroids.

History:
  EC 1.1.1.210 created 1986

References:
  Sharaf MA and Sweet F. Dual activity at an enzyme active site: 3 beta,20 alpha-hydroxysteroid oxidoreductase from fetal blood. Biochemistry 21:4615-20 (1982) PMID:6958329
